Reaction: (4R)-hydroxysphinganine + tetracosanoyl-CoA  (n-C24:0CoA) = N-tetracosanoyl-(4R)-hydroxysphinganine + CoA
Not balanced or not checked.

The same reaction in each source database:
- ModelSEED: Phytosphingosine + tetracosanoyl-CoA  (n-C24:0CoA) = CoA + H+ + Ceramide-2 Phytosphingosine:n-C24:0)

Names: Ceramide-2 synthase (24C); CERS224

Source identifiers: ModelSEED rxn39072
MetaNetX MNXR182699
